# Alprenolol
KEGG drug group DG00303

## Class
Cardiovascular agent
DG01466  Adrenergic receptor antagonist
DG01464  beta-Adrenergic receptor antagonist (Beta blocker)
DG01653  Antiarrhythmics
DG01806  Class II antiarrhythmic agent
Metabolizing enzyme substrate
DG01644  CYP2D6 substrate

## Members
D07156  Alprenolol (INN)
D01182  Alprenolol hydrochloride (JP18/USAN)

## Comment
ATC code: C07AA01
